EC 6.2.1.38: (2,2,3-trimethyl-5-oxocyclopent-3-enyl)acetyl-CoA synthase

Other names: 2-oxo-Delta(3)-4,5,5-trimethylcyclopentenylacetyl-CoA synthetase
Class: Ligases (EC 6.-.-.-) > Forming carbon-sulfur bonds (EC 6.2.-.-) > Acid--thiol ligases (EC 6.2.1.-)
Reaction catalysed:
- [(1R)-2,2,3-trimethyl-5-oxocyclopent-3-en-1-yl]acetate + ATP + CoA = [(1R)-2,2,3-trimethyl-5-oxocyclopent-3-enyl]acetyl-CoA + AMP + diphosphate
Rhea reactions: [(1R)-2,2,3-trimethyl-5-oxocyclopent-3-en-1-yl]acetate + ATP + CoA = [(1R)-2,2,3-trimethyl-5-oxocyclopent-3-enyl]acetyl-CoA + AMP + diphosphate (RHEA:33419)
Comments:
- Isolated from Pseudomonas putida.
- Forms part of the pathway of camphor catabolism.
